CSRNP1: pathway-derived functional interactions
Reactome functional interaction network. Organism: Homo sapiens.

CSRNP1 is acted on by [expression control] EBF1, FOS, FOSL1.